Laudanosine (cpd06453) in ModelSEED biochemistry

formula C21H28NO4, charge 1, mass 357.0; SMILES COc1ccc(C[C@H]2c3cc(OC)c(OC)cc3CC[NH+]2C)cc1OC; InChIKey KGPAYJZAMGEDIQ-KRWDZBQOSA-O

Synonyms: (S)-n-methyltetrahydropapaverine; (S)-laudanosine

KEGG C09558; MetaCyc CPD-15741

Formed in:
- S-Adenosyl-L-methionine + Laudanine <=> S-Adenosyl-homocysteine + H+ + Laudanosine (rxn44468)
Consumed in:
- Laudanosine => (S)-tetrahydropapaverine (rxn47533)